RHEA:74355: a cytidine in mRNA + H2O + H(+) = a uridine in mRNA + NH4(+)

Left side:
- a cytidine in mRNA: GENERIC:15145; reactive part CMP residue (CHEBI:82748)
- H2O [water]: CHEBI:15377; formula H2O, charge 0; SMILES O
- H(+) [hydron]: CHEBI:15378; formula H, charge 1; SMILES [H+]
Right side:
- a uridine in mRNA: GENERIC:14658; reactive part UMP residue (CHEBI:65315)
- NH4(+) [ammonium]: CHEBI:28938; formula H4N, charge 1; SMILES [NH4+]
Reaction SMILES (left to right): *O[C@H]1[C@@H](O)[C@H](N2C=CC(N)=NC2=O)O[C@@H]1COP(*)(=O)[O-].[H]O[H].[H+]>>*O[C@H]1[C@@H](O)[C@H](N2C=CC(=O)NC2=O)O[C@@H]1COP(*)(=O)[O-].[H][N+]([H])([H])[H]
Status: approved, chemically balanced.
General form of 1 reaction(s):
- cytidine(6666) in apoB mRNA + H2O + H(+) = uridine(6666) in apoB mRNA + NH4(+) (RHEA:21772)

Enzymes curated in Swiss-Prot (7 proteins, 7 organisms):
- Homo sapiens (Human): APOBEC1, C->U-editing enzyme APOBEC-1 (P41238; physiological direction left-to-right; experimental; PMID:30844405)
- Mesocricetus auratus (Golden hamster): APOBEC1, C->U-editing enzyme APOBEC-1 (Q9EQP0; physiological direction left-to-right; by similarity)
- Monodelphis domestica (Gray short-tailed opossum): APOBEC1, C->U-editing enzyme APOBEC-1 (Q9TUI7; physiological direction left-to-right; by similarity)
- Mus musculus (Mouse): Apobec1, C->U-editing enzyme APOBEC-1 (P51908; physiological direction left-to-right; by similarity)
- Oryctolagus cuniculus (Rabbit): APOBEC1, C->U-editing enzyme APOBEC-1 (P47855; physiological direction left-to-right; by similarity)
- Pongo pygmaeus (Bornean orangutan): APOBEC1, C->U-editing enzyme APOBEC-1 (Q694B3; physiological direction left-to-right; by similarity)
- Rattus norvegicus (Rat): Apobec1, C->U-editing enzyme APOBEC-1 (P38483; physiological direction left-to-right; by similarity)

Literature: PMID:30844405
